MNXR204797: reaction in the MetaNetX namespace

Reaction: NADH + acetyl-CoA + (3Z)-hexenoyl-CoA + H(+) + H2O2 = 5-octenoylcoa + CoA + O2 + NAD(+) + H2O
Mass and charge balanced.
Compounds:
- NADH (MNXM10; chebi:57945), C21H27N7O14P2, charge -2, SMILES NC(=O)C1=CN([C@@H]2O[C@H](COP(=O)([O-])OP(=O)([O-])OC[C@H]3O[C@@H](N4C=NC5=C4N=CN=C5N)[C@H](O)[C@@H]3O)[C@@H](O)[C@H]2O)C=CC1
- acetyl-CoA (MNXM1104266; chebi:57288), C23H34N7O17P3S, charge -4, SMILES CC(=O)SCCNC(=O)CCNC(=O)[C@H](O)C(C)(C)COP(=O)([O-])OP(=O)([O-])OC[C@H]1O[C@@H](N2C=NC3=C2N=CN=C3N)[C@H](O)[C@@H]1OP(=O)([O-])[O-]
- (3Z)-hexenoyl-CoA (MNXM1364160; chebi:85415), C27H40N7O17P3S, charge -4, SMILES CC/C=C\CC(=O)SCCNC(=O)CCNC(=O)[C@H](O)C(C)(C)COP(=O)([O-])OP(=O)([O-])OC[C@H]1O[C@@H](N2C=NC3=C2N=CN=C3N)[C@H](O)[C@@H]1OP(=O)([O-])[O-]
- H(+) (MNXM1; mnx:PROTON), H, charge 1, SMILES [H+]
- H2O2 (MNXM732620; chebi:16240), H2O2, charge 0, SMILES [H]OO[H]
- 5-octenoylcoa (MNXM1560690; vmhM:octe5coa), C29H44N7O17P3S, charge -4, SMILES CC/C=C/CCCC(=O)SCCN=C([O-])CCN=C([O-])[C@H](O)C(C)(C)COP(=O)(O)OP(=O)(O)OC[C@H]1O[C@@H](N2C=NC3=C(N)N=CN=C32)[C@H](O)[C@@H]1OP(=O)([O-])[O-]
- CoA (MNXM727276; chebi:57287), C21H32N7O16P3S, charge -4, SMILES CC(C)(COP(=O)([O-])OP(=O)([O-])OC[C@H]1O[C@@H](N2C=NC3=C2N=CN=C3N)[C@H](O)[C@@H]1OP(=O)([O-])[O-])[C@@H](O)C(=O)NCCC(=O)NCCS
- O2 (MNXM735438; chebi:15379), O2, charge 0, SMILES O=O
- NAD(+) (MNXM8; chebi:57540), C21H26N7O14P2, charge -1, SMILES NC(=O)C1=CC=C[N+]([C@@H]2O[C@H](COP(=O)([O-])OP(=O)([O-])OC[C@H]3O[C@@H](N4C=NC5=C4N=CN=C5N)[C@H](O)[C@@H]3O)[C@@H](O)[C@H]2O)=C1
- H2O (WATER; mnx:WATER), H2O, charge 0, SMILES [H]O[H]

The same reaction in each source database:
- VMH FAOXC81C61x: Nicotinamide adenine dinucleotide + Coenzyme A + O2 + Water + 5-octenoylcoa => h + Nicotinamide adenine dinucleotide - reduced + Acetyl-CoA + Hydrogen peroxide + 3-hexenoylcoa
